4(4-(5-nitro-furan-2-ylmethylene)-3,5-dioxo-pyrazolidin-1-yl)-benzoic acid ethyl ester
Drosophila melanogaster, Comparative Toxicogenomics Database, MeSH C523934

Effects on cell and tissue processes:
- 4(4-(5-nitro-furan-2-ylmethylene)-3,5-dioxo-pyrazolidin-1-yl)-benzoic acid ethyl ester results in increased evoked excitatory postsynaptic potential, in Abdomen, Muscles, Neuromuscular Junction (PMID 32553709)
- 4(4-(5-nitro-furan-2-ylmethylene)-3,5-dioxo-pyrazolidin-1-yl)-benzoic acid ethyl ester results in increased positive regulation of mini excitatory postsynaptic potential, in Abdomen, Muscles, Neuromuscular Junction (PMID 32553709)
